Gene list: PHD_TRANSCRIPTION_FACTOR_FAMILY
Species: Arabidopsis thaliana
Database: PlantGSEA
Description: PHD Transcription Factor Family
Collection: other

Genes (11):
AT1G05380, AT2G36720, AT3G53680, AT4G14920, AT5G12400, AT5G36670, AT5G58610, AT5G63900, MS1, PTM, ROS4
